Organism: Homo sapiens
Source: CollecTRI2
Regulator class: DNA-binding transcription factor
Content: signed links from curated resources and from text mining of abstracts (ExTRI2); counts in brackets are statements of an increase or a decrease

Activated targets (6):
- CDH1 (cadherin 1): ExTRI2; PMID 23325444, 38149566, 34738482
- CDKN1A (cyclin dependent kinase inhibitor 1A): ExTRI2; PMID 25911104
- CORIN (corin, serine peptidase): ExTRI2 (5 up, 0 down); PMID 32719113
- FHL1 (four and a half LIM domains 1): ExTRI2 (4 up, 0 down); PMID 38149566
- RB1 (RB transcriptional corepressor 1): ExTRI2; PMID 25911104
- TP53 (tumor protein p53): ExTRI2 (2 up, 0 down); PMID 25911104

Repressed targets (15):
- ABCB1 (ATP binding cassette subfamily B member 1): ExTRI2; PMID 33960231
- BCL2 (BCL2 apoptosis regulator): ExTRI2; PMID 33960231
- CCND1 (cyclin D1): ExTRI2, NTNU Curated (0 up, 2 down); PMID 25111898
- CD44 (CD44 molecule (IN blood group)): ExTRI2, NTNU Curated (0 up, 2 down); PMID 25111898
- CDH2 (cadherin 2): ExTRI2; PMID 38149566
- ID1 (inhibitor of DNA binding 1): ExTRI2 (0 up, 2 down); PMID 24504364, 19801974, 26662959
- MAPK14 (mitogen-activated protein kinase 14): ExTRI2 (0 up, 2 down); PMID 28454121
- MAPK3 (mitogen-activated protein kinase 3): ExTRI2 (0 up, 2 down); PMID 35391627
- PLAU (plasminogen activator, urokinase): ExTRI2 (0 up, 4 down); PMID 28454121
- SERPINE1 (serpin family E member 1): ExTRI2, NTNU Curated (0 up, 2 down); PMID 25111898
- SRC (SRC proto-oncogene, non-receptor tyrosine kinase): ExTRI2 (0 up, 2 down); PMID 28454121
- TGFB1 (transforming growth factor beta 1): ExTRI2; PMID 34738482
- TWIST1 (twist family bHLH transcription factor 1): ExTRI2, NTNU Curated (4 up, 2 down); PMID 24220291, 32195032
- VIM (vimentin): ExTRI2; PMID 23684102, 23325444, 38149566, 34738482
- ZIC2 (Zic family zinc finger 2): ExTRI2 (0 up, 2 down); PMID 35391627

Targets with no sign in the literature, given a negative sign by the database's default rules (3):
- FN1 (fibronectin 1): ExTRI2; PMID 23684102
- SNAI1 (snail family transcriptional repressor 1): ExTRI2; PMID 25109837, 23325444
- TJP1 (tight junction protein 1): ExTRI2; PMID 23684102, 25109837, 23325444

Regulator: KLF17 (KLF transcription factor 17)
